Reaction: ITP + 2'-deoxycytidine = IDP + H(+) + dCMP
Mass and charge balanced.
Compounds:
- ITP (MNXM1103428; chebi:61402), C10H11N4O14P3, charge -4, SMILES O=C1NC=NC2=C1N=CN2[C@@H]1O[C@H](COP(=O)([O-])OP(=O)([O-])OP(=O)([O-])[O-])[C@@H](O)[C@H]1O
- 2'-deoxycytidine (MNXM704; chebi:15698), C9H13N3O4, charge 0, SMILES NC1=NC(=O)N([C@H]2C[C@H](O)[C@@H](CO)O2)C=C1
- IDP (MNXM1104559; chebi:58280), C10H11N4O11P2, charge -3, SMILES O=C1NC=NC2=C1N=CN2[C@@H]1O[C@H](COP(=O)([O-])OP(=O)([O-])[O-])[C@@H](O)[C@H]1O
- H(+) (MNXM1; mnx:PROTON), H, charge 1, SMILES [H+]
- dCMP (MNXM266; chebi:57566), C9H12N3O7P, charge -2, SMILES NC1=NC(=O)N([C@H]2C[C@H](O)[C@@H](COP(=O)([O-])[O-])O2)C=C1

The same reaction in each source database:
- ModelSEED: ITP + Deoxycytidine = H+ + IDP + dCMP

Names: Ara-C kinase; 2'-deoxycytidine kinase; DEOXYCYTIDINE-KINASE-RXN.c.metaexp.IDP_ITP; NTP:deoxycytidine 5'-phosphotransferase; arabinofuranosylcytosine kinase; deoxycytidine kinase; deoxycytidine kinase (phosphorylating); deoxycytidine-cytidine kinase
EC numbers: 2.7.1.74 (deoxycytidine kinase)
Source identifiers: ModelSEED rxn36687
MetaNetX MNXR181976
